# proline rich
Organism: Homo sapiens
Source: HGNC, locational category of intercellular communication
Parent category: secreted

Members (5):
- PRB1, PRB2, PRB3, PRB4, PRH2